Left side:
- 2-oxobutanoate: CHEBI:16763; formula C4H5O3, charge -1; SMILES CCC(=O)C(=O)[O-]
- L-tyrosine [L-tyrosine zwitterion]: CHEBI:58315; formula C9H11NO3, charge 0; SMILES [NH3+][C@@H](Cc1ccc(O)cc1)C(=O)[O-]
Right side:
- (2S)-2-aminobutanoate [L-α-aminobutyrate zwitterion]: CHEBI:74359; formula C4H9NO2, charge 0; SMILES CC[C@H]([NH3+])C(=O)[O-]
- 3-(4-hydroxyphenyl)pyruvate: CHEBI:36242; formula C9H7O4, charge -1; SMILES O=C([O-])C(=O)Cc1ccc(O)cc1
Reaction SMILES (left to right): CCC(=O)C(=O)[O-].[NH3+][C@@H](CC1=CC=C(O)C=C1)C(=O)[O-]>>CC[C@H]([NH3+])C(=O)[O-].O=C([O-])C(=O)CC1=CC=C(O)C=C1
Status: approved, chemically balanced.

Enzymes curated in Swiss-Prot (1 proteins, 1 organisms):
- Aedes aegypti (Yellowfever mosquito) (Culex aegypti): KAT, Kynurenine aminotransferase (Q17CS8; experimental; PMID:15556614)

Literature: PMID:15556614

These participants make up RHEA:66112: 2-oxobutanoate + L-tyrosine = (2S)-2-aminobutanoate + 3-(4-hydroxyphenyl)pyruvate
